Molybdopterin biosynthesis in Shigella flexneri serotype 5b (strain 8401)

Class: Cofactor biosynthesis

Member: Cyclic pyranopterin monophosphate synthase, gene moaC (SFV_0766), UniProt Q0T6H7, EC 4.6.1.17
  (8S)-3',8-cyclo-7,8-dihydroguanosine 5'-triphosphate = cyclic pyranopterin phosphate + diphosphate [RHEA:49580]
  Function: Catalyzes the conversion of (8S)-3',8-cyclo-7,8-dihydroguanosine 5'-triphosphate to cyclic pyranopterin monophosphate (cPMP).
  Evidence for the pathway: by sequence model
